Organism: Rhodopseudomonas palustris (strain BisA53)

Member: Bifunctional protein FolD, gene folD (RPE_0047), UniProt Q07VM6, EC 1.5.1.5, 3.5.4.9
  (6R)-5,10-methylene-5,6,7,8-tetrahydrofolate + NADP(+) = (6R)-5,10-methenyltetrahydrofolate + NADPH [RHEA:22812]
  (6R)-5,10-methenyltetrahydrofolate + H2O = (6R)-10-formyltetrahydrofolate + H(+) [RHEA:23700]
  Evidence for the pathway: by sequence model
Member: Serine hydroxymethyltransferase, gene glyA (RPE_2808), UniProt Q07MT9, EC 2.1.2.1
  (6R)-5,10-methylene-5,6,7,8-tetrahydrofolate + glycine + H2O = (6S)-5,6,7,8-tetrahydrofolate + L-serine [RHEA:15481]
  Cofactors: pyridoxal 5'-phosphate
  Location: Cytoplasm
  Evidence for the pathway: by sequence model

Pathway: tetrahydrofolate interconversion (one-carbon metabolism) in Rhodopseudomonas palustris (strain BisA53).
